Published model iJS747: Pentose phosphate pathway
Organism: Geobacter sulfurreducens PCA
4 reactions and 5 genes.
The model file names no subsystems; reactions are grouped by the subsystem or pathway that their identifiers have in BiGG, VMH, KEGG or MetaCyc, so a group may be only a fragment of its pathway.

1. ribose-5-phosphate isomerase (RPI), EC 5.3.1.6
   r5p ⇌ ru5p-D  (cytoplasm)
   Genes: GSU1606

2. ribulose 5-phosphate 3-epimerase (RPE), EC 5.1.3.1
   ru5p-D ⇌ xu5p-D  (cytoplasm)
   Genes: GSU3374

3. transketolase (TKT1), EC 2.2.1.1
   r5p + xu5p-D ⇌ g3p + s7p  (cytoplasm)
   Genes: (GSU2919 and GSU2918) or GSU3423

4. transketolase (TKT2), EC 2.2.1.1
   e4p + xu5p-D ⇌ f6p + g3p  (cytoplasm)
   Genes: (GSU2919 and GSU2918) or GSU3423